Diagram illustrates how IMD activates various downstream signaling pathways through different CLR/RAMP receptor complexes
Multi-biological functions of intermedin in diseases. Zhi Yang, et al. Front Physiol. 2023;14(5):1233073. PMC10511904, F3

A diagram illustrates how IMD activates various downstream signaling pathways through different CLR/RAMP receptor complexes. CLR, calcitonin receptor-like receptor; RAMP, receptor activity-modifying protein.

Text mining of the figure suggests these Homo sapiens genes: GAA, SMAD3, GC
